Pathway figure: Core Steps to the Azaphilone Family of Fungal Natural Products
Paper: Core Steps to the Azaphilone Family of Fungal Natural Products. Katherine Williams, et al. Chembiochem. 2021 Nov 3;22(21):3027-3036. PMC8596599, F3
Possible Homo sapiens genes, matched automatically to the figure's text: BRCA2, FANCD2, PSEN1, SEMA6A, PTPN5, ACY1, CYP2B6, GBA1LP

Caption: A) Azanigerone BGC, core genes required for azaphilone biosynthesis, as well as diversification genes are shown. B) Scheme showing proposed azanigerone biosynthetic pathway.
